A KEGG ortholog group

Pathways
Two-component system (map02020)

This ortholog is light-harvesting protein B-800-850 alpha chain.
KEGG ortholog K08930
Symbol: pucA
